MNXR129357: L-amino-acid oxidase

Reaction: 2-oxohexanoate (MNXM3161) + NH4(+) (MNXM729302) + H2O2 (MNXM732620) = L-2-aminohexanoate (MNXM3290) + O2 (MNXM735438) + H2O (WATER)
Mass and charge balanced.
Compounds:
- 2-oxohexanoate (MNXM3161; chebi:35177), C6H9O3, charge -1, SMILES CCCCC(=O)C(=O)[O-]
- NH4(+) (MNXM729302; chebi:28938), H4N, charge 1, SMILES [H][N+]([H])([H])[H]
- H2O2 (MNXM732620; chebi:16240), H2O2, charge 0, SMILES [H]OO[H]
- L-2-aminohexanoate (MNXM3290; chebi:58455), C6H13NO2, charge 0, SMILES CCCC[C@H]([NH3+])C(=O)[O-]
- O2 (MNXM735438; chebi:15379), O2, charge 0, SMILES O=O
- H2O (WATER; mnx:WATER), H2O, charge 0, SMILES [H]O[H]
EC numbers: 1.4.3.2 (L-amino-acid oxidase)

The same reaction in each source database:
- Rhea 61268: L-2-aminohexanoate + O2 + H2O = 2-oxohexanoate + H2O2 + NH4(+)
- SABIO-RK 10011: H2O + O2 + L-Norleucine = NH3 + H2O2 + 2-Oxohexanoate
